MNXR120323: reaction in the MetaNetX namespace

Reaction: Fusaric acid methyl ester (MNXM149109) = Fusaric acid (MNXM54068)
Not balanced or not checked.

The same reaction in each source database:
- MetaCyc RXN-16721: fusarate => methyl fusarate
- ModelSEED rxn41898: Fusaric acid = methyl fusarate
